MNXR135575: reaction in the MetaNetX namespace

Reaction: 2 H2 + 9,9'-di-cis-zeta-carotene = 15-cis-phytoene
Mass and charge balanced.
Compounds:
- H2 (MNXM1108018; chebi:18276), H2, charge 0, SMILES [H][H]
- 9,9'-di-cis-zeta-carotene (MNXM2796; chebi:48716), C40H60, charge 0, SMILES CC(C)=CCC/C(C)=C/CC/C(C)=C\C=C\C(C)=C\C=C\C=C(C)\C=C\C=C(\C)CC/C=C(\C)CCC=C(C)C
- 15-cis-phytoene (MNXM1370262; chebi:27787), C40H64, charge 0, SMILES CC(C)=CCC/C(C)=C/CC/C(C)=C/CC/C(C)=C/C=C\C=C(/C)CC/C=C(\C)CC/C=C(\C)CCC=C(C)C
EC numbers: 1.14.99.-

The same reaction in each source database:
- ModelSEED rxn07341: 15-cis-Phytoene = 2 H2 + 9,9'-Di-cis-zeta-carotene
